Interplay of transcription factors orchestrating the biosynthesis of plant alkaloids
Interplay of transcription factors orchestrating the biosynthesis of plant alkaloids. Rucha C. Godbole, et al. 3 Biotech. 2022 Oct;12(10):250. PMC9424429, F3

Transcription factors involved in BIA biosynthesis. TFs binding to the promoters of BIA biosynthetic genes. Yellow arrows indicate BIA pathway. TYDC tyrosine decarboxylase, NCS norcoclaurine synthase, 6′OMT norcoclaurine 6-O-methyltransferase, CNMT coclaurine N-methyltransferase, NMCH N-methylcoclaurine 3′-hydroxylase, 4′OMT 3′-hydroxy-N-methylcoclaurine 4′-O-methyltransferase, BBE berberine bridge enzyme, TNMT tetrahydroprotoberberine cis-N-methyltransferase, SMT scoulerine 9-O-methyltransferase
